A biochemical reaction

Equation
3 S-Adenosyl-L-methionine + Tricetin <=> 3 S-Adenosyl-L-homocysteine + 3',4',5'-O-Trimethyltricetin

Compounds
- S-Adenosyl-L-methionine (C00019, C15H22N6O5S)
- S-Adenosyl-L-homocysteine (C00021, C14H20N6O5S)
- Tricetin (C10192, C15H10O7)
- 3',4',5'-O-Trimethyltricetin (C19807, C18H16O7)

Substrate-product pairs
- S-Adenosyl-L-methionine / S-Adenosyl-L-homocysteine (RC00003)
- Tricetin / 3',4',5'-O-Trimethyltricetin (RC02394)

This reaction is S-adenosyl-L-methionine:tricetin 3',4',5'-O-trimethyltransferase.
KEGG reaction R09679

Enzymes
- tricetin 3',4',5'-O-trimethyltransferase (EC 2.1.1.169)

Comment
- three-step reaction (see R09612+R09613+R09678)
